MNXR154112: Oxidation of fluvastatin to 6-hydroxy-fluvastatin in hepatocytes

Reaction: H(+) + O2 + NADPH + Fluvastatin = NADP(+) + 6-hydroxy-fluvastatin + H2O
Mass and charge balanced.
Compounds:
- H(+) (MNXM1; mnx:PROTON), H, charge 1, SMILES [H+]
- O2 (MNXM735438; chebi:15379), O2, charge 0, SMILES O=O
- NADPH (MNXM738702; chebi:57783), C21H26N7O17P3, charge -4, SMILES NC(=O)C1=CN([C@@H]2O[C@H](COP(=O)([O-])OP(=O)([O-])OC[C@H]3O[C@@H](N4C=NC5=C4N=CN=C5N)[C@H](OP(=O)([O-])[O-])[C@@H]3O)[C@@H](O)[C@H]2O)C=CC1
- Fluvastatin (MNXM744699; biggM:fvs), C24H25FNNaO4, charge 0, SMILES CC(C)N1C2=CC=CC=C2C(C2=CC=C(F)C=C2)=C1C=CC(O)CC(O)CC(=O)O[Na]
- NADP(+) (MNXM5; chebi:58349), C21H25N7O17P3, charge -3, SMILES NC(=O)C1=CC=C[N+]([C@@H]2O[C@H](COP(=O)([O-])OP(=O)([O-])OC[C@H]3O[C@@H](N4C=NC5=C4N=CN=C5N)[C@H](OP(=O)([O-])[O-])[C@@H]3O)[C@@H](O)[C@H]2O)=C1
- 6-hydroxy-fluvastatin (MNXM744472; biggM:6ohfvs), C24H25FNNaO5, charge 0, SMILES CC(C)N1C2=CC=CC(O)=C2C(C2=CC=C(F)C=C2)=C1C=CC(O)CC(O)CC(=O)O[Na]
- H2O (WATER; mnx:WATER), H2O, charge 0, SMILES [H]O[H]

The same reaction in each source database:
- BiGG 6OHFVShc (Oxidation of fluvastatin to 6-hydroxy-fluvastatin in hepatocytes): H2O H2O + Nicotinamide adenine dinucleotide phosphate + 6-hydroxy-fluvastatin = H+ + Nicotinamide adenine dinucleotide phosphate - reduced + O2 O2 + Fluvastatin
